Curated chemical-gene interactions, Comparative Toxicogenomics Database
Organism: Homo sapiens

Interactions in context:
- the compound inhibits the reaction [SLC22A2 protein results in increased uptake of 4-(4-dimethylaminostyryl)-1-methylpyridinium] (PMID 21599003)

Compound: mepenzolic acid (MeSH C005101)
